Protein maturation of SHH by autocleavage, autocholesterylation and palmitoylation by HHAT (Human).
GO-CAM causal activity model. Organism: Homo sapiens.

Steps, upstream to downstream:
1. endopeptidase activity, enabled by SHH [sequence similarity: GO_REF:0000024]
   input: SHH [GO_REF:0000024]
   occurs in: endoplasmic reticulum membrane [PMID 18534984]
   part of: protein autoprocessing (part of protein maturation) [GO_REF:0000024]
   directly positively regulates (+) step 2 (SHH cholesterol-protein transferase activity) [sequence similarity: GO_REF:0000024]
2. cholesterol-protein transferase activity, enabled by SHH [sequence similarity: GO_REF:0000024]
   input: SHH [GO_REF:0000024]
   occurs in: endoplasmic reticulum membrane [PMID 18534984]
   part of: protein maturation [GO_REF:0000024]
   provides input for step 3 (HHAT protein-cysteine S-palmitoyltransferase activity) [sequence similarity: GO_REF:0000024]
3. protein-cysteine S-palmitoyltransferase activity, enabled by HHAT [direct assay: PMID 34112694]
   input: SHH [PMID 34112694]
   occurs in: endoplasmic reticulum membrane [PMID 25505265]
   part of: protein maturation (part of positive regulation of smoothened signaling pathway) [PMID 34112694]
   directly positively regulates (+) step 4 (SHH morphogen activity) [direct assay: PMID 34112694]
4. morphogen activity, enabled by SHH [direct assay: PMID 29995851]
   occurs in: extracellular region [PMID 35231446]
   part of: smoothened signaling pathway [PMID 29995851]

Gene products: HHAT, SHH